RHEA:87675: 1-octadecanoyl-sn-glycero-3-phospho-(1'-sn-glycerol) + H2O = sn-glycero-3-phospho-(1'-sn-glycerol) + octadecanoate + H(+)

Left side:
- 1-octadecanoyl-sn-glycero-3-phospho-(1'-sn-glycerol) [1-octadecanoyl-sn-glycero-3-phospho-(1'-sn-glycerol)(1−)]: CHEBI:72827; formula C24H48O9P, charge -1; SMILES CCCCCCCCCCCCCCCCCC(=O)OC[C@@H](O)COP(=O)([O-])OC[C@@H](O)CO
- H2O [water]: CHEBI:15377; formula H2O, charge 0; SMILES O
Right side:
- sn-glycero-3-phospho-(1'-sn-glycerol) [sn-glycero-3-phospho-(1'-sn-glycerol)(1−)]: CHEBI:64717; formula C6H14O8P, charge -1; SMILES O=P([O-])(OC[C@H](O)CO)OC[C@@H](O)CO
- octadecanoate: CHEBI:25629; formula C18H35O2, charge -1; SMILES CCCCCCCCCCCCCCCCCC(=O)[O-]
- H(+) [hydron]: CHEBI:15378; formula H, charge 1; SMILES [H+]
Status: approved, chemically balanced.

Literature: PMID:38447580
